Caption: A graphical summary of changes in energy and metabolism in SimCells (I-CeuI+ strains). Elements in red indicate up-regulation of proteins, while elements in blue indicate down-regulation of proteins. Cells favored sections of the glycolysis and pentose phosphate pathway that produced ATP/NADH, while the sections that consumed ATP were down-regulated. The TCA cycle was largely shut down. Fermentation and respiration regenerated NAD+ to be fed back to the glycolysis pathway. The complexes that were up-regulated to generate the proton gradient are shown (other complexes were down-regulated). The resulting proton gradient should drive ATP synthase to produce ATP for the energy-starved cell.
Paper: Chromosome-free bacterial cells are safe and programmable platforms for synthetic biology. Catherine Fan, et al. Proc Natl Acad Sci U S A. 2020 Mar 24;117(12):6752-6761. PMC7104398, F5
Pathway figure: Graphical summary of changes in energy and metabolism in SimCells (I-CeuI+ strains)
